One‐Stone‐Three‐Birds Biomimetic Oral Targeting Delivery Strategy for On‐Demand Controlled Drug Release and Intervertebral Disc Degeneration Therapy
One‐Stone‐Three‐Birds Biomimetic Oral Targeting Delivery Strategy for On‐Demand Controlled Drug Release and Intervertebral Disc Degeneration Therapy. Yifan Ding, et al. Exploration (Beijing). 2026 Feb;6(1). PMC12970257, F1

Schematic diagram of the preparation, delivery pathway, and therapeutic mechanism of the multifunctional ROS‐responsive biomimetic oral targeting delivery platform (Cel‐PBTEa@YC)

Automatic matches of the figure's words to Homo sapiens gene names (unchecked): ARG1, MTOR, TLR2, MYD88
Automatic matches of the figure's words to Mus musculus gene names (unchecked): ap, Mtor, Tlr2, Myd88
